branched chain fatty acyl-CoA

SwissLipids class SLM:000782258.
Parent class: Fatty acyl-CoAs
ChEBI: CHEBI:61912
Lipid structures in the class: 31